Organism: Homo sapiens
Source: HGNC, mainclass

Members (4):
MAMSTR, MRTFA, MRTFB, MYOCD

Category: Myocardin family